Zinc
Bos indicus x Bos taurus, Comparative Toxicogenomics Database, MeSH D015032

Zinc results in decreased activity of protein:
- GPT (PMID 17169313)
